Organism: Homo sapiens

Subunits:
Vascular endothelial growth factor receptor 2 (KDR, UniProt P35968), EC 2.7.10.1. Receptor for VEGF or VEGFC. Has a tyrosine-protein kinase activity. The VEGF-kinase ligand/receptor signaling system plays a key role in vascular development and regulation of vascular permeability. In case of HIV-1 infection, the interaction with extracellular viral Tat protein seems to enhance angiogenesis in Kaposi's sarcoma lesions
Neuropilin-1 (NRP1, UniProt O14786). The membrane-bound isoform 1 is a receptor involved in the development of the cardiovascular system, in angiogenesis, in the formation of certain neuronal circuits and in organogenesis outside the nervous system. It mediates the chemorepulsant activity of semaphorins. It binds to semaphorin 3A, The PLGF-2 isoform of PGF, The VEGF-165 isoform of VEGF and VEGF-B. Coexpression with KDR results in increased VEGF-165 binding to KDR as well as increased chemotaxis. It may regulate VEGF-induced angiogenesis.
Vascular endothelial growth factor A (VEGFA, UniProt P15692). Growth factor active in angiogenesis, vasculogenesis and endothelial cell growth. Induces endothelial cell proliferation, promotes cell migration, inhibits apoptosis and induces permeabilization of blood vessels. Binds to the FLT1/VEGFR1 and KDR/VEGFR2 receptors, heparan sulfate and heparin. NRP1/Neuropilin-1 binds isoforms VEGF-165 and VEGF-145. Isoform VEGF165B binds to KDR but does not activate downstream signaling pathways, does not activate angiogenesis and inhibits tumor growth

Enzyme or complex: NRP1-VEGFR2-VEGF(165) complex